Pathway figure: Schematic diagram of Nrf2 signaling and regulation in the corneal epithelial cells
Paper: Nrf2, a Potential Therapeutic Target against Oxidative Stress in Corneal Diseases. Xiu-Fen Liu, et al. Oxid Med Cell Longev. 2017;2017:2326178. PMC5676473, F1
Text mining of the figure suggests these Homo sapiens genes: NOX4, KEAP1, NQO1

Caption: Schematic diagram of Nrf2 signaling and regulation in the corneal epithelial cells. 4-HNE or H2O2 induces excessive ROS generation (by upregulation of 3-NT, NOX4 protein expression), leading to oxidative stress in the cultured HCE cells and resulting in cell apoptosis and death of corneal epithelial cells. 4-HNE activates Nrf2/ARE-controlled antioxidant enzyme (NQO1 and GSTP) transcription, which facilitates ROS degradation. On the other hand, H2O2 decreases Nrf2/ARE-controlled SOD and catalase transcription, leading to ROS degradation suppression. NAC serves as an antioxidant by antagonizing 4-HNE overexpression and reversing the cell viability of HCE cells. SA3K blocks H2O2-induced ROS, 3-NT, and NOX4 overexpression and upregulates ROS degradation by activating Keap1-Nrf2-ARE pathway.
